Caption: The hypoxic signaling pathway. The hypoxic signaling pathway: Under normoxia HIFα is hydroxylated by PHD and FIH hydroxylases in an oxygen dependent manner. Hydroxylation by PHD leads to pVHL and E3 ubiquitin ligase recruitment, ubiquitination of HIFα and subsequent proteasomal degradation. Hydroxylation by FIH leads to transcriptional inactivation. Low O2 inactivates both PHD and FIH hydroxylases, HIFα is stabilized, enters the nucleus, dimerizes with HIF-1β (ARNT), binds to specific DNA elements (hypoxia responsive elements) and, in association with transcription coactivators such as CBP/p300, stimulates the transcription of hypoxia target genes.
Paper: The Role of Sumoylation in the Response to Hypoxia: An Overview. Chrysa Filippopoulou, et al. Cells. 2020 Nov;9(11):2359. PMC7693722, F2
Pathway figure: Hypoxic signaling pathway
